Caption: Metabolic pathway proposed when no oxygen limitation (solid line) or oxygen limitation (dotted line) occurs in recombinant S. lividans cultures
Paper: The metabolic switch can be activated in a recombinant strain of Streptomyces lividans by a low oxygen transfer rate in shake flasks. Ramsés A. Gamboa-Suasnavart, et al. Microb Cell Fact. 2018;17:189. PMC6260694, F3
Pathway figure: Metabolic pathway proposed when no oxygen limitation (solid line) or oxygen limitation (dotted line) occurs in recombinant S
